ADORA1 (adenosine A1 receptor)
Signalling relations curated in SPIKE. Organism: Homo sapiens.

- Member of: Rhodopsin-alpha (family)
- Interacts with: DRD1 (IP) [PMID 16713569]; RNF115 (IP) [PMID 16713569]; CCT7 (IP) [PMID 16713569]; GRM1 (IP) [PMID 16713569]; MED26 (IP) [PMID 16713569]; GNAZ (IP) [PMID 16713569]; GNAI2 (IP) [PMID 16713569]; GNAO1 (IP) [PMID 16713569]; P2RY1 (IP) [PMID 16713569]; ADA (IP) [PMID 16713569]; EPB41L2 (IP) [PMID 16713569]